Reaction: 3-Amino-2-oxopropyl phosphate + CO2 = 2-amino-3-phosphonopropanoic acid
Not balanced or not checked.

The same reaction in each source database:
- BiGG: CO2 CO2 + 3-Amino-2-oxopropyl phosphate = H+ + 2-Amino-3-phosphonopropanoate

Names: 2-Amino-3-oxo-4-phosphonooxybutyrate decarboxylation (spontaneous)

Source identifiers: BiGG AOXPBDC
MetaNetX MNXR154686
